Subunit: TRAF3
Organism: Homo sapiens

Complexes listed under this subunit:
TRAF3 x2 [PDB; PDB:1flk]
LTBR, TRAF3 [PDB; PDB:1rf3]
CD40 x2, TRAF3 x2 [PDB; PDB:1fll]
TRAF3 x21, TNFRSF13C x21 [PDB; PDB:8zuk]
MAVS-TRAF3 E3 ubiquitin ligase complex: TRAF3, MAVS [ComplexPortal; PMID 14755292, 21200404, 25847972]